flrt1b (ZFIN:ZDB-GENE-080327-6)
GO-CAM causal activity model. Organism: Danio rerio.

Annotated activities:
- flrt1b has protein binding [PMID 19765300]